AMBRA1: innate immunity interactions
Curated in InnateDB. Organism: Homo sapiens.

- CUL4A physically associates with AMBRA1 (physical association). anti tag coimmunoprecipitation, epithelial cell, embryonic kidney cell line, PMID 21145461
- NEDD8 physically associates with AMBRA1 (physical association). anti tag coimmunoprecipitation, epithelial cell, embryonic kidney cell line, PMID 21145461